Classic and trans-signaling IL-6R
The role of IL-6 and other mediators in the cytokine storm associated with SARS-CoV-2 infection. Ana Copaescu, et al. J Allergy Clin Immunol. 2020 Sep;146(3):518-534.e1. PMC7471766, Fig 3

Classic and trans-signaling IL-6R. A and B, Different signaling pathways stimulated by IL-6. Binding of IL-6 to the membrane-bound or soluble IL-6 receptor (IL-6R) leads to gp130 dimerization and JAK 1–STAT 3 signaling and activation, leading to gene expression of inflammatory cytokines. This pathway is represented only in Fig 3, A, and replaced by the word “SIGNAL” in Fig 3, B. A, Classic signaling, which is restricted to several cell types, is initiated through binding of IL-6 to the membrane IL-6R and forms a complex with gp130. B, Trans-signaling is driven by IL-6 in all gp130-expressing cells. Proinflammatory functions have been found to be mediated through binding of soluble IL-6R shredded from cells undergoing ADAM17-mediated apoptosis. C and D, IL-6 blockade therapy using a humanized anti–IL-6R mAb. A humanized anti–IL-6R antibody blocks IL-6–mediated signaling pathway by inhibiting IL-6 binding to the membrane (Fig 3, C) and soluble (Fig 3, D) receptors. ADAM17, A disintegrin and metalloprotease family protein; gp130, glycoprotein 130; IL-6R, IL-6 receptor; sIL-6R, soluble IL-6R; STAT, signal transducer and activator of transcription.

Candidate Homo sapiens genes, from OCR of the figure and alias matching: ADAM17, JAK1, STAT3
